Curated chemical-gene interactions, Comparative Toxicogenomics Database
Organism: Rattus norvegicus

The compound results in decreased expression of protein:
- Il4 (PMID 19145326)

Interactions in context:
- the compound analog inhibits the reaction [Ethylene Glycol results in increased activity of CAT protein] (PMID 27018375)
- the compound analog inhibits the reaction [Ethylene Glycol results in increased expression of CCL2 mRNA] (PMID 27018375)
- the compound analog inhibits the reaction [Ethylene Glycol results in increased expression of IL6 mRNA] (PMID 27018375)
- the compound analog inhibits the reaction [Ethylene Glycol results in increased expression of RELA mRNA] (PMID 27018375)
- the compound analog inhibits the reaction [Ethylene Glycol results in increased expression of SPP1 protein] (PMID 27018375)
- the compound analog inhibits the reaction [Ethylene Glycol results in increased expression of TF protein] (PMID 27018375)
- the compound analog inhibits the reaction [Ethylene Glycol results in increased expression of TNF mRNA] (PMID 27018375)
- the compound analog inhibits the reaction [Ethylene Glycol results in increased expression of and affects the localization of UMOD protein] (PMID 27018375)

Effects on cell and tissue processes:
- the compound analog inhibits the reaction [Ethylene Glycol results in increased lipid catabolic process], in Kidney (PMID 27018375)
- the compound analog inhibits the reaction [Ethylene Glycol results in increased superoxide dismutase activity], in Kidney (PMID 27018375)

Compound: acrylic acid (MeSH C036658)
